Organism: Mus musculus
Assembly: Heterotrimer.

Components:
1. Col4a1 (Collagen alpha-1(IV) chain, UniProt P02463), 2 copies
2. Col4a2 (Collagen alpha-2(IV) chain, UniProt P08122), 1 copy

Evidence: biological system reconstruction evidence based on orthology evidence used in manual assertion (ECO:0005544)
References: PMID 1916105, PMID 17876790, PMID 29853175

Complex: Collagen type IV trimer variant 1
Complex Portal accession: CPX-2959
Also called: Type IV collagen variant 1

Basement membranes are formed by a fine network of collagen IV fibres that are laced together and entrap large associated molecules.

Properties: This assembly process requires lateral interactions between triple helices at two levels. In the short N-terminal triple-helical 7S domain, four triple helical domains from four different molecules assemble head to tail to form the structure known as a spider whose legs are made of a long triple helical region made of several triple helical domains interrupted by short nontriple helical sequences. In the tissue the molecules interact laterally by this region in a staggered fashion. Finally, interactions of nontriple helical COOH-terminal NC1 domains (IPR001442) to form dimers are responsible for tail-to-tail binding of type IV molecules.

Gene Ontology: collagen type IV trimer (GO:0005587); collagen fibril organization (GO:0030199); extracellular matrix structural constituent (GO:0005201)